EC 3.1.1.90: all-trans-retinyl ester 13-cis isomerohydrolase

Reaction catalysed:
- an all-trans-retinyl ester + H2O = 13-cis-retinol + a fatty acid + H(+)
Comments:
- all-trans-retinyl esters, which are a storage form of vitamin A, are generated by the activity of EC 2.3.1.135.
- They can be hydrolyzed to 11-cis-retinol by EC 3.1.1.64, or to 13-cis-retinol by this enzyme.
Class: Hydrolases (EC 3.-.-.-) > Acting on ester bonds (EC 3.1.-.-) > Carboxylic ester hydrolases (EC 3.1.1.-)
Rhea reactions: an all-trans-retinyl ester + H2O = 13-cis-retinol + a fatty acid + H(+) (RHEA:31779)
Cofactors recorded on its proteins: Fe(2+) (2)

Swiss-Prot proteins (2 in 1 organisms):
- Danio rerio (Zebrafish) (Brachydanio rerio): rpe65b (A9C3R9), rpe65c (A9C3R8)
